Gene cluster studied by experiment.
Organism: Bacteroides ovatus strain ATCC 8483
Genome: NZ_CP012938.1, 402704-416580
Loci: Bovatus_RS01515-Bovatus_RS01545 (Bovatus_00310-Bovatus_00316)
Evidence: high performance gel permeation chromatography, gas chromatography, RNA-seq, differential gene expression
PMID: 38890895

Genes in order:

Bovatus_RS01515, 1-1635 (+): CAZyme, CBM93 + GH33
Bovatus_RS01520, 1789-4383 (+): CAZyme, GH2
Bovatus_RS01525, 4418-6742 (+): CAZyme, GH20 + CBM32
Bovatus_RS01530, 6742-8817 (+): CAZyme, GH20
Bovatus_RS01535, 8916-11660 (+): transporter, TC 1.B.14.6.1
Bovatus_RS01540, 11672-13390 (+): transporter, TC 8.A.46.1.1
Bovatus_RS01545, 13485-13877 (+): type II toxin-antitoxin system HicB family antitoxin

Name of this entry: Fuzhuan brick tea polysaccharide-3 (FBTPS-3) consist of rhamnose and galacturonic acid (can group to rhamnogalacturonan/pectic polysaccharide) degradation locus of Bacteroides ovatus strain ATCC 8483 (PUL0746).